Organism: Escherichia coli K-12 MG1655
EC: 3.6.1.23
Location: Cytoplasmic
General function: Involved in hydrolase activity
Specific function: This enzyme is involved in nucleotide metabolism:it produces dUMP, the immediate precursor of thymidine nucleotides and it decreases the intracellular concentration of dUTP so that uracil cannot be incorporated into DNA

## Metabolites
Deoxyuridine triphosphate; dUMP; Hydrogen ion; Phosphate; Pyrophosphate; Water

## Gene Ontology
Function: catalytic activity; dUTP diphosphatase activity; hydrolase activity; hydrolase activity, acting on acid anhydrides; hydrolase activity, acting on acid anhydrides, in phosphorus-containing anhydrides; nucleoside-triphosphate diphosphatase activity; pyrophosphatase activity
Process: cellular nitrogen compound metabolic process; dUTP metabolic process; metabolic process; nitrogen compound metabolic process; nucleobase, nucleoside and nucleotide metabolic process; nucleobase, nucleoside, nucleotide and nucleic acid metabolic process; nucleoside phosphate metabolic process; nucleotide metabolic process; pyrimidine deoxyribonucleoside triphosphate metabolic process; pyrimidine nucleoside triphosphate metabolic process; pyrimidine nucleotide metabolic process

## References
PMID 15208312, PMID 9278503, PMID 7686882, PMID 1311056, PMID 9757088, PMID 11375495, PMID 16738553, PMID 8646539, PMID 6139280

Protein: Deoxyuridine 5'-triphosphate nucleotidohydrolase (dut, b3640, UniProt P06968); also called dUTPase, dUTP pyrophosphatase